RHEA:17993: homoglutathione synthase

Enzyme classification: EC 6.3.2.23, homoglutathione synthase
Equation: gamma-L-glutamyl-L-cysteine + beta-alanine + ATP = gamma-L-glutamyl-L-cysteinyl-beta-alanine + ADP + phosphate + H(+)
Participants:
- gamma-L-glutamyl-L-cysteine [L-γ-glutamyl-L-cysteinate(1−)]: CHEBI:58173; formula C8H13N2O5S, charge -1; SMILES [NH3+][C@@H](CCC(=O)N[C@@H](CS)C(=O)[O-])C(=O)[O-]
- beta-alanine [β-alanine zwitterion]: CHEBI:57966; formula C3H7NO2, charge 0; SMILES [NH3+]CCC(=O)[O-]
- ATP [ATP(4−)]: CHEBI:30616; formula C10H12N5O13P3, charge -4; SMILES Nc1ncnc2c1ncn2[C@@H]1O[C@H](COP(=O)([O-])OP(=O)([O-])OP(=O)([O-])[O-])[C@@H](O)[C@H]1O
- gamma-L-glutamyl-L-cysteinyl-beta-alanine [L-γ-glutamyl-L-cysteinyl-β-alaninate(1−)]: CHEBI:58009; formula C11H18N3O6S, charge -1; SMILES [NH3+][C@@H](CCC(=O)N[C@@H](CS)C(=O)NCCC(=O)[O-])C(=O)[O-]
- ADP [ADP(3−)]: CHEBI:456216; formula C10H12N5O10P2, charge -3; SMILES Nc1ncnc2c1ncn2[C@@H]1O[C@H](COP(=O)([O-])OP(=O)([O-])[O-])[C@@H](O)[C@H]1O
- phosphate [hydrogenphosphate]: CHEBI:43474; formula HO4P, charge -2; SMILES O=P([O-])([O-])O
- H(+) [hydron]: CHEBI:15378; formula H, charge 1; SMILES [H+]
Reaction SMILES (left to right): [NH3+][C@@H](CCC(=O)N[C@@H](CS)C(=O)[O-])C(=O)[O-].[NH3+]CCC(=O)[O-].NC1=NC=NC2=C1N=CN2[C@@H]1O[C@H](COP(=O)([O-])OP(=O)([O-])OP(=O)([O-])[O-])[C@@H](O)[C@H]1O>>[NH3+][C@@H](CCC(=O)N[C@@H](CS)C(=O)NCCC(=O)[O-])C(=O)[O-].NC1=NC=NC2=C1N=CN2[C@@H]1O[C@H](COP(=O)([O-])OP(=O)([O-])[O-])[C@@H](O)[C@H]1O.O=P([O-])([O-])O.[H+]
Status: approved, chemically balanced.
Gene Ontology function: GO:0047983 homoglutathione synthase activity
Cross-references: MetaCyc HOMOGLUTATHIONE-SYNTHASE-RXN; MetaCyc HOMOGLUTATHIONE-SYNTHASE-RXN; KEGG R02741
Comment: Published in: Macnicol, P.K. Homoglutathione and glutathione synthetases of legume seedlings - partial-purification and substrate-specificity. Plant Sci. 53 (1987) 229–235.
